Suppression of IL-4 production leads to Impairment of T-cell dependent antibody response
Key event relationship 2027, AOP-Wiki
Upstream event: Suppression of IL-4 production
Downstream event: Impairment of T-cell dependent antibody response

Taxa (evidence): Homo sapiens (high), Mus musculus (high)
Life stages: All life stages (high)
Sex: Mixed (high)

Part of:
- Inhibition of JAK3 leading to impairment of T-Cell Dependent Antibody Response (AOP 315)

Description:
IL-2 induces T cell proliferation Therefore, the suppression of IL-2 production leads to the impairment of TDAR. The IL-2-JAK3-STAT5 axis regulates Th1 cell differentiation, suggesting that IL-2 mediated JAK3-STAT5 signaling may generically operate in the production of Th1-related cytokines (Shi, et al. 2008).
IL-2 is produced and secreted by helper T cells. IL-2 has important roles in the development of TDAR. IL-2 promotes differentiation of B cells by stimulating differentiation of activated T cells to Th2 T cells. Therefore, suppressed production of IL-2 impairs T cell dependent antibody production.
In T cells, binding of IL-4 to its receptor induces proliferation and differentiation into Th2 cells. Th2 cells assist B cells and promote class switching from IgM to IgG1 and IgE. Therefore, the suppression of IL-4 production leads to impairment of TDAR.
T cells, B cells, and antigen-presenting cells, such as dendritic cells, are involved in the induction and development of TDAR. Thus, changes in any of these immune cell populations can influence TDAR.
After treatment with FK506 or CsA, production of IL-2, IL-4, and other cytokines decreases in T cells (Dumont, et al. 1998, Dumont, et al. 1998). This reduces stimulation of B cells as well as proliferation, activation, and class switching, leading to impairment of TDAR. Therefore, FK506 and CsA are potent inhibitors of T cell dependent antibody production. Suppression of the production of these B cell related cytokines appears to be the main factor in the impairment of TDAR (Heidt, et al. 2010).

Weight of evidence:
In T cells, binding of IL-4 to its receptor induces proliferation and differentiation into Th2 cells. Th2 cells assist B cells and promote class switching from IgM to IgG1 and IgE. Therefore, the suppression of IL-4 production leads to impairment of TDAR.

Biological plausibility:
FK506 and rapamycin suppress the mRNA expression levels of IL-2 and IL-4 in T cells, which stimulate the proliferation of B cells (Heidt, et al. 2010).
Several in vivo studies in rodents have shown decreased TDAR following treatment with FK506 (Kino, et al. 1987, Ulrich, et al. 2004). In vitro tests examined antibody production in blood samples obtained from blood bank donors and PBMCs treated with FK506 and CsA. The suppressed production of immunoglobulin (Ig) M and G antibodies to T cell dependent antigens was demonstrated (Heidt, et al. 2010).
T cells, B cells, and antigen-presenting cells, such as dendritic cells, are involved in the induction and development of TDAR. Thus, changes in any of these immune cell populations can influence TDAR. However, concerning the suppression of humoral immunity induced by the inhibition of CN phosphatase activity, CNIs do not affect B cells directly. Rather, the effect is indirect via T cells. FK506 and CsA are capable of inhibiting immunoglobulin production when B cells are cultured with non-pre-activated T cells, but FK506 and CsA fail to inhibit immunoglobulin levels when pre-activated T cells are used to stimulate B cells. Hence, the inhibition of B-cell response by FK506 and CsA appears solely due to inhibition of T helper cells (Heidt, et al. 2010).
Therefore, it is concluded that decreased amounts of IL-4, in addition to IL-2, secreted from helper T cells, is the main factor in the suppression of TDAR.

Empirical evidence:
Empirical support for the suppression of IL-4 production leads to impairment, and the T cell dependent antibody response is strong.
Rationale：
In CD3/PMA activated human T cells, FK506 suppressed the production of IL-2, IL-4, and IFN-γ at concentrations of 1.2 to 12.5 nM and inhibited the expression of IL-2, IL-4, and IFN-γ mRNA at concentrations of 10 nM (Dumont, et al. 1998).
After 9-day culture of B cells and non-pre-activated T cell stimulation with FK506 or CsA, the levels of IgM and IgG in the culture supernatant were reduced. The FK506 levels were 0.3 and 1.0 ng/mL (0.37 and 1.24 nM) and the CsA levels were 50 and 100 ng/mL (41 and 83 nM) (Heidt, et al. 2010).
After a 4-day culture of SKW6.4 IL-6-dependent IgM-secreting human B cells and anti-CD3/CD28 stimulation of the PBMC culture supernatant with FK506 or CsA, the level of IgM in the culture supernatant was reduced at concentrations of 0.01 to 100 ng/mL (0.01 to 124 nM) of FK506 and 0.1 to 1000 ng/mL (0.08 to 832 nM) of CsA (Sakuma, et al. 2001).
Rats were treated with FK506 for over 4 weeks and immunized with KLH. The serum concentrations of anti-KLH IgM and IgG were reduced at a dose of 3 mg/kg/day (Ulrich, et al. 2004).
In vitro suppression of T cell derived cytokines and T cell dependent antibody production or antibody production after polyclonal T cell stimulation showed similar dose responses to CNIs. Time gaps were found between these two KEs, which showed earlier onset of cytokine production and delayed onset of antibody production.

Uncertainties and inconsistencies:
IL-2 affects multiple populations of immune cells expressing IL-2 receptors, while IL-4 mainly acts on B cells. Additional suppression of other immune functions may also be possible.

Known modulating factors:
Treatment with CsA (cyclosporin A) at 50 mg/kg BID (bis in die) resulted in reduction of IL-2, IL-4 cytokine production from PMA/ionomycin stimulation of whole blood in synomolgus monkey starting on Day 0 and continuing through the end of study on Day 16. In addition, Tacrolimus concentration was 1.0 ng/ml. Tacrolimus inhibited IL-2 and IL-4 mRNA levels. Glycosylation-inhibiting factor (GIF) secreted from CD4 cells suppressed IL-4 mRNA levels of the same cells during the initial 24 h of CD3/CD28 stimulation.

Quantitative understanding:
CsA treatment achieved 100% maximal inhibition of the ex vivo IL-2 response on Days 0, 9, and 16. CsA treatment achieved 82 [± 10]%, 68 [± 25]%, and 82 [± 9]% maximal inhibition of the ex vivo IL-4 response on Days 0, 9, and 16, respectively.

Response-response relationship:
In a rat T cell proliferation assay, IL-2-induced T cell proliferation was inhibited by peficitinib in a concentration-dependent manner with an IC50 of 10 nM and by tofacitinib with a similar IC50 of 24 nM (Gianti and Zauhar 2015). In addition, cynomolgus monkeys treated with CsA showed suppression of IL-2 and TDAR using SRBCs in a dose-dependent manner (Gaida, et al. 2015).\
In the human T-B-cell co-culture stimulated with anti-CD3 monoclonal antibody, CNIs of FK506 and CsA lowered the mRNA levels of T cell cytokines at 8 h post-stimulation including IL-2 and IL-4 at 1.0 ng/mL (1.24 nM) FK506 or 100 ng/mL (90.7 nM) CsA, and inhibited IgM and IgG productions after 9 days at 0.3 and 1.0 ng/mL FK506 and 50 and 100 ng/mL CsA (Heidt, et al. 2010).

Time scale:
In human T cell culture, suplatast tosilate (an inhibitor of the production of cytokines by Th2 cells) inhibited IL-4 production after 3 days and antigen-specific IgE production after 10 days (Taiho 2013).
Other authors described that in human T-B-cell co-cultures, FK506 and CsA lowered the mRNA levels of IL-2 and IL-4 at 8 h post-stimulation and inhibited IgM and IgG production after 9 days (Heidt, et al. 2010).
Treatment with CsA (50 mg/kg) twice daily in cynomolgus monkeys resulted in reduction of IL-4 cytokine production from PMA/ionocycin stimulation of whole blood starting on day 0 and continuing through the end of the study on day 16. CsA treatment achieved 82 [±10]%, 68 [± 25]%, and 82 [± 9]% 100% maximal inhibition of ex vivo IL-4 response on days 0, 9, and 16. SRBC-specific IgM and IgG were significantly lower in animals dosed with CsA than in animals dosed with the vehicle control on days 9, 12, and 16 post-immunization. There was ≥80% or greater reduction in SRBC-specific IgM on days 9–16. SRBC-specific IgG was decreased by ≥95% on days 9–16 (Gaida, et al. 2015). This was similar to the degree of inhibition observed in rats using an KLH immunization model (Smith, et al. 2003).

Feedback loops:
B cells are required for the generation and / or maintenance of Th2 responses. Germinal center B cells regulate Th2 development through an IL-4 dependent process. Type 2 immunity and allergic responses are initiated by T cells and DCs, this response may be sustained and potentially amplified by an IL-4-driven feedback loop between Ag-specific T and B cells (Harris, et al. 2005).

Taxonomic applicability:
The effects of FK506 on serum concentrations of anti-KLH antibodies IgM and IgG have been demonstrated in rats treated with FK506 for over 4 weeks and immunized with KLH (Ulrich, et al. 2004). The effects of FK506 and CsA on the levels of IgM and IgG in the culture supernatant have been demonstrated in human cells (Heidt, et al. 2010, Sakuma, et al. 2001). In thymectomized mice, the development of KLH-specific effector CD4 T cells was reportedly reduced and these cells were suppressed in their production of IL-4 (Bradley, et al. 1991). The effects of FK506 and CsA on the production of IL-2 have been demonstrated using mice and human cells. These facts suggest that there are no species differences between humans and rodents in the inhibition of IL-4 production and TDAR induction.

References:
Bradley LM, Duncan DD, Tonkonogy S, Swain SL. 1991. Characterization of antigen-specific CD4+ effector T cells in vivo: immunization results in a transient population of MEL-14-, CD45RB- helper cells that secretes interleukin 2 (IL-2), IL-3, IL-4, and interferon gamma. J Exp Med 174:547-559. DOI: 10.1084/jem.174.3.547.
Dumont FJ, Koprak S, Staruch MJ, Talento A, Koo G, DaSilva C, Sinclair PJ, Wong F, Woods J, Barker J, Pivnichny J, Singer I, Sigal NH, Williamson AR, Parsons WH, Wyvratt M. 1998. A tacrolimus-related immunosuppressant with reduced toxicity. Transplantation 65:18-26. DOI: 10.1097/00007890-199801150-00005.
Dumont FJ, Staruch MJ, Fischer P, DaSilva C, Camacho R. 1998. Inhibition of T cell activation by pharmacologic disruption of the MEK1/ERK MAP kinase or calcineurin signaling pathways results in differential modulation of cytokine production. J Immunol 160:2579-2589.
Gaida K, Salimi-Moosavi H, Subramanian R, Almon V, Knize A, Zhang M, Lin FF, Nguyen HQ, Zhou L, Sullivan JK, Wong M, McBride HJ. 2015. Inhibition of CRAC with a human anti-ORAI1 monoclonal antibody inhibits T-cell-derived cytokine production but fails to inhibit a T-cell-dependent antibody response in the cynomolgus monkey. J Immunotoxicol 12:164-173. DOI: 10.3109/1547691X.2014.915897.
Gianti E, Zauhar RJ. 2015. An SH2 domain model of STAT5 in complex with phospho-peptides define "STAT5 Binding Signatures". J Comput Aided Mol Des 29:451-470. DOI: 10.1007/s10822-015-9835-6.
Harris DP, Goodrich S, Mohrs K, Mohrs M, Lund FE. 2005. Cutting edge: the development of IL-4-producing B cells (B effector 2 cells) is controlled by IL-4, IL-4 receptor alpha, and Th2 cells. J Immunol 175:7103-7107. DOI: 175/11/7103 [pii]10.4049/jimmunol.175.11.7103.
Heidt S, Roelen DL, Eijsink C, Eikmans M, van Kooten C, Claas FH, Mulder A. 2010. Calcineurin inhibitors affect B cell antibody responses indirectly by interfering with T cell help. Clin Exp Immunol 159:199-207. DOI: 10.1111/j.1365-2249.2009.04051.x.
Kino T, Hatanaka H, Hashimoto M, Nishiyama M, Goto T, Okuhara M, Kohsaka M, Aoki H, Imanaka H. 1987. FK-506, a novel immunosuppressant isolated from a Streptomyces. I. Fermentation, isolation, and physico-chemical and biological characteristics. J Antibiot (Tokyo) 40:1249-1255. DOI: 10.7164/antibiotics.40.1249.
Sakuma S, Kato Y, Nishigaki F, Magari K, Miyata S, Ohkubo Y, Goto T. 2001. Effects of FK506 and other immunosuppressive anti-rheumatic agents on T cell activation mediated IL-6 and IgM production in vitro. Int Immunopharmacol 1:749-757.
Shi M, Lin TH, Appell KC, Berg LJ. 2008. Janus-kinase-3-dependent signals induce chromatin remodeling at the Ifng locus during T helper 1 cell differentiation. Immunity 28:763-773. DOI: 10.1016/j.immuni.2008.04.016.
Smith HW, Winstead CJ, Stank KK, Halstead BW, Wierda D. 2003. A predictive F344 rat immunotoxicology model: cellular parameters combined with humoral response to NP-CgammaG and KLH. Toxicology 194:129-145. DOI: 10.1016/j.tox.2003.07.002.
Taiho PC, Ltd. 2013. Drug interview form IPD capsule 50 and 100. . Revised 5th edition.
Ulrich P, Paul G, Perentes E, Mahl A, Roman D. 2004. Validation of immune function testing during a 4-week oral toxicity study with FK506. Toxicol Lett 149:123-131. DOI: 10.1016/j.toxlet.2003.12.069